Type: synthetic organic

Targets:
1. Rev-Erb-α [NR1D1] (agonist, selective; pIC50 5.6; human; PMID 21043485)
2. Rev-Erb-α [NR1D1] (agonist, selective; pEC50 6.4; human; PMID 20677822)

Ligand: GSK4112